# aldose sugar dehydrogenase
KEGG ortholog K21430
Symbol: yliI
EC: 1.1.5.-

## Functional classification
* KEGG Orthology (KO) > Not Included in Pathway or Brite > Unclassified: metabolism > Enzymes with EC numbers

## Genes in model organisms
* Escherichia coli K-12 MG1655: yliI
* Pseudomonas aeruginosa PAO1: PA1112
* Synechocystis sp. PCC 6803: gdhB

## Cross-references
* COG: COG2133

## References
* Southall SM et al. Soluble aldose sugar dehydrogenase from Escherichia coli: a highly exposed active site conferring broad substrate specificity. J Biol Chem 281:30650-9 (2006) PMID:16864586
